Organism: Aspergillus nidulans (strain FGSC A4 / ATCC 38163 / CBS 112.46 / NRRL 194 / M139) (Emericella nidulans)

Sub-pathway: L-ornithine and N-acetyl-L-glutamate from L-glutamate and N(2)-acetyl-L-ornithine (cyclic)
Step 1 of 1: Arginine biosynthesis bifunctional protein ArgJ, mitochondrial, gene ornA, UniProt Q5AVF8, EC 2.3.1.35, 2.3.1.1
  N(2)-acetyl-L-ornithine + L-glutamate = N-acetyl-L-glutamate + L-ornithine [RHEA:15349]
  L-glutamate + acetyl-CoA = N-acetyl-L-glutamate + CoA + H(+) [RHEA:24292]
  Location: Mitochondrion matrix
  Function: Catalyzes two activities which are involved in the cyclic version of arginine biosynthesis: the synthesis of acetylglutamate from glutamate and acetyl-CoA, and of ornithine by transacetylation between acetylornithine and glutamate.
  Evidence for the pathway: by sequence model

Sub-pathway: N(2)-acetyl-L-ornithine from L-glutamate
Step 1 of 4: Amino-acid acetyltransferase, mitochondrial, gene arg2, UniProt Q5B0R3, EC 2.3.1.1
  L-glutamate + acetyl-CoA = N-acetyl-L-glutamate + CoA + H(+) [RHEA:24292]
  Location: Mitochondrion
Step 1 of 4: Arginine biosynthesis bifunctional protein ArgJ, mitochondrial, gene ornA, UniProt Q5AVF8, EC 2.3.1.35, 2.3.1.1
  N(2)-acetyl-L-ornithine + L-glutamate = N-acetyl-L-glutamate + L-ornithine [RHEA:15349]
  L-glutamate + acetyl-CoA = N-acetyl-L-glutamate + CoA + H(+) [RHEA:24292]
  Location: Mitochondrion matrix
  Evidence for the pathway: by sequence model

Sub-pathway: carbamoyl phosphate from bicarbonate
Step 1 of 1: Carbamoyl phosphate synthase arginine-specific small chain, gene cpa-1, UniProt Q5BB37, EC 6.3.5.5
  hydrogencarbonate + L-glutamine + 2 ATP + H2O = carbamoyl phosphate + L-glutamate + 2 ADP + phosphate + 2 H(+) [RHEA:18633]
  L-glutamine + H2O = L-glutamate + NH4(+) [RHEA:15889]
  Location: Mitochondrion matrix
  Function: Small subunit of the arginine-specific carbamoyl phosphate synthase (CPSase). CPSase catalyzes the formation of carbamoyl phosphate from the ammonia moiety of glutamine, carbonate, and phosphate donated by ATP, the first step of the arginine biosynthetic pathway. The small subunit (glutamine amidotransferase) binds and cleaves glutamine to supply the large subunit with the substrate ammonia.
  Evidence for the pathway: by similarity

Sub-pathway: L-arginine from L-ornithine and carbamoyl phosphate
Step 1 of 3: Ornithine carbamoyltransferase, mitochondrial, gene argB, UniProt P11803, EC 2.1.3.3
  carbamoyl phosphate + L-ornithine = L-citrulline + phosphate + H(+) [RHEA:19513]
  Location: Mitochondrion matrix

Pathway: L-arginine biosynthesis (amino-acid biosynthesis) in Aspergillus nidulans (strain FGSC A4 / ATCC 38163 / CBS 112.46 / NRRL 194 / M139) (Emericella nidulans).
